RHEA:41936: a neolactoside IV(3)-beta-GlcNAc-nLc4Cer(d18:1(4E)) + UDP-alpha-D-galactose = a neolactoside IV(3)-beta-[Gal-beta-(1->3)-GlcNAc]-nLc4Cer(d18:1(4E)) + UDP + H(+)

Participants:
- a neolactoside IV(3)-beta-GlcNAc-nLc4Cer(d18:1(4E)) [β-D-GlcpNAc-(1→3)-β-D-Galp-(1→4)-β-D-GlcpNAc-(1→3)-β-D-Galp-(1→4)-β-D-Glcp-(1↔1')-Cer]: CHEBI:142448; formula C53H92N3O28R, charge 0; SMILES *C(=O)N[C@@H](CO[C@@H]1O[C@H](CO)[C@@H](O[C@@H]2O[C@H](CO)[C@H](O)[C@H](O[C@@H]3O[C@H](CO)[C@@H](O[C@@H]4O[C@H](CO)[C@H](O)[C@H](O[C@@H]5O[C@H](CO)[C@@H](O)[C@H](O)[C@H]5NC(C)=O)[C@H]4O)[C@H](O)[C@H]3NC(C)=O)[C@H]2O)[C@H](O)[C@H]1O)[C@H](O)/C=C/CCCCCCCCCCCCC
- UDP-alpha-D-galactose [UDP-α-D-galactose(2−)]: CHEBI:66914; formula C15H22N2O17P2, charge -2; SMILES O=c1ccn([C@@H]2O[C@H](COP(=O)([O-])OP(=O)([O-])O[C@H]3O[C@H](CO)[C@H](O)[C@H](O)[C@H]3O)[C@@H](O)[C@H]2O)c(=O)[nH]1
- a neolactoside IV(3)-beta-[Gal-beta-(1->3)-GlcNAc]-nLc4Cer(d18:1(4E)) [β-D-Gal-(1→3)-β-D-GlcNAc-(1→3)-β-D-Gal-(1→4)-β-D-GlcNAc-(1→3)- β-D-Gal-(1→4)-β-D-Glc-(1↔1')-Cer]: CHEBI:78565; formula C59H102N3O33R, charge 0; SMILES *C(=O)N[C@@H](CO[C@@H]1O[C@H](CO)[C@@H](O[C@@H]2O[C@H](CO)[C@H](O)[C@H](O[C@@H]3O[C@H](CO)[C@@H](O[C@@H]4O[C@H](CO)[C@H](O)[C@H](O[C@@H]5O[C@H](CO)[C@@H](O)[C@H](O[C@@H]6O[C@H](CO)[C@H](O)[C@H](O)[C@H]6O)[C@H]5NC(C)=O)[C@H]4O)[C@H](O)[C@H]3NC(C)=O)[C@H]2O)[C@H](O)[C@H]1O)[C@H](O)/C=C/CCCCCCCCCCCCC
- UDP [UDP(3−)]: CHEBI:58223; formula C9H11N2O12P2, charge -3; SMILES O=c1ccn([C@@H]2O[C@H](COP(=O)([O-])OP(=O)([O-])[O-])[C@@H](O)[C@H]2O)c(=O)[nH]1
- H(+) [hydron]: CHEBI:15378; formula H, charge 1; SMILES [H+]
Reaction SMILES (left to right): *C(=O)N[C@@H](CO[C@@H]1O[C@H](CO)[C@@H](O[C@@H]2O[C@H](CO)[C@H](O)[C@H](O[C@@H]3O[C@H](CO)[C@@H](O[C@@H]4O[C@H](CO)[C@H](O)[C@H](O[C@@H]5O[C@H](CO)[C@@H](O)[C@H](O)[C@H]5NC(C)=O)[C@H]4O)[C@H](O)[C@H]3NC(C)=O)[C@H]2O)[C@H](O)[C@H]1O)[C@H](O)/C=C/CCCCCCCCCCCCC.O=C1C=CN([C@@H]2O[C@H](COP(=O)([O-])OP(=O)([O-])O[C@H]3O[C@H](CO)[C@H](O)[C@H](O)[C@H]3O)[C@@H](O)[C@H]2O)C(=O)N1>>*C(=O)N[C@@H](CO[C@@H]1O[C@H](CO)[C@@H](O[C@@H]2O[C@H](CO)[C@H](O)[C@H](O[C@@H]3O[C@H](CO)[C@@H](O[C@@H]4O[C@H](CO)[C@H](O)[C@H](O[C@@H]5O[C@H](CO)[C@@H](O)[C@H](O[C@@H]6O[C@H](CO)[C@H](O)[C@H](O)[C@H]6O)[C@H]5NC(C)=O)[C@H]4O)[C@H](O)[C@H]3NC(C)=O)[C@H]2O)[C@H](O)[C@H]1O)[C@H](O)/C=C/CCCCCCCCCCCCC.O=C1C=CN([C@@H]2O[C@H](COP(=O)([O-])OP(=O)([O-])[O-])[C@@H](O)[C@H]2O)C(=O)N1.[H+]
Status: approved, chemically balanced.

Enzymes curated in Swiss-Prot (3 proteins, 3 organisms):
- Homo sapiens (Human): B3GALT2, Beta-1,3-galactosyltransferase 2 (O43825; physiological direction left-to-right; experimental; PMID:9582303)
- Mus musculus (Mouse): B3galt2, Beta-1,3-galactosyltransferase 2 (O54905; physiological direction left-to-right; by similarity)
- Pongo abelii (Sumatran orangutan) (Pongo pygmaeus abelii): B3GALT2, Beta-1,3-galactosyltransferase 2 (Q5R5Y3; physiological direction left-to-right; by similarity)

Literature: PMID:9582303
